Pathway figure: The TPP biosynthetic pathway
Paper: Algae Need Their Vitamins . Martin T. Croft, et al. Eukaryot Cell. 2006 Aug;5(8):1175-1183. PMC1539151, F3

Caption: The TPP biosynthetic pathway. TPP is composed of a thiazole and a pyrimidine moiety, each synthesized through a separate pathway. The thiazole branch is shaded in gray. The bacterial genes responsible for each step are shown, followed by the symbol •, ○, ▪, or □ indicating the presence of the gene in different algae (see Fig. for the key). Glyceraldehyde-3-phosphate (Ga3P) and pyruvate (Pyr) are combined to form DXP in the thiazole branch, while 5-aminoimidazole ribonucleotide is converted to hydroxymethylpyrimidine diphosphate (HMP-PP) in the pyrimidine branch. Prokaryotes use the thiL gene product to convert thiamine monophosphate to TPP, while eukaryotes appear to dephosphorylate thiamine monophosphate before pyrophosphorylating thiamine with TPK.
